# DKK2+LRP6 complex

Organism: Homo sapiens

## Reactions it takes part in
WNT8A+WNT8B complex => Frizzled receptor complex + DKK1+LRP6 complex + DKK2+LRP6 complex

## Subunits
Dickkopf-related protein 2 (DKK2, UniProt Q9UBU2). Antagonizes canonical Wnt signaling by inhibiting LRP5/6 interaction with Wnt and by forming a ternary complex with the transmembrane protein KREMEN that promotes internalization of LRP5/6. DKKs play an important role in vertebrate development, where they locally inhibit Wnt regulated processes such as antero-posterior axial patterning, limb development, somitogenesis and eye formation. In the adult, Dkks are implicated in bone formation and bone disease, cancer and Alzheimer disease (By similarity).
Low-density lipoprotein receptor-related protein 6 (LRP6, UniProt O75581). Component of the Wnt-Fzd-LRP5-LRP6 complex that triggers beta-catenin signaling through inducing aggregation of receptor-ligand complexes into ribosome-sized signalsomes. Cell-surface coreceptor of Wnt/beta-catenin signaling, which plays a pivotal role in bone formation. The Wnt-induced Fzd/LRP6 coreceptor complex recruits DVL1 polymers to the plasma membrane which, in turn, recruits the AXIN1/GSK3B-complex to the cell surface promoting the formation of signalsomes and inhibiting AXIN1/GSK3-mediated phosphorylation and destruction of beta-catenin. Required for posterior patterning of the epiblast during gastrulation (By similarity).